RHEA:16121: dihydropyrimidinase

Enzyme classification: EC 3.5.2.2, dihydropyrimidinase
Equation: 5,6-dihydrouracil + H2O = 3-(carbamoylamino)propanoate + H(+)
Left side:
- 5,6-dihydrouracil: CHEBI:15901; formula C4H6N2O2, charge 0; SMILES O=C1CCNC(=O)N1
- H2O [water]: CHEBI:15377; formula H2O, charge 0; SMILES O
Right side:
- 3-(carbamoylamino)propanoate [N-carbamoyl-β-alaninate]: CHEBI:11892; formula C4H7N2O3, charge -1; SMILES NC(=O)NCCC(=O)[O-]
- H(+) [hydron]: CHEBI:15378; formula H, charge 1; SMILES [H+]
Reaction SMILES (left to right): O=C1CCNC(=O)N1.[H]O[H]>>NC(=O)NCCC(=O)[O-].[H+]
Status: approved, chemically balanced.
Gene Ontology function: GO:0004157 dihydropyrimidinase activity
Cross-references: Reactome R-HSA-73589.5; MetaCyc DIHYDROPYRIMIDINASE-RXN; KEGG R02269

Enzymes curated in Swiss-Prot (13 proteins, 11 organisms):
- Caenorhabditis elegans: dhp-2, Dihydropyrimidinase 2 (Q18677; physiological direction left-to-right; experimental; PMID:11167013); dhp-1, Dihydropyrimidinase 1 (Q21773; physiological direction left-to-right; experimental; PMID:11167013)
- Dictyostelium discoideum (Social amoeba): pyd2, Dihydropyrimidinase (Q55DL0; physiological direction left-to-right; experimental; PMID:12626710)
- Drosophila melanogaster (Fruit fly): CRMP, Dihydropyrimidinase CRMP (Q8IPQ2; physiological direction left-to-right; experimental; PMID:22649077)
- Lachancea kluyveri (strain ATCC 58438 / CBS 3082 / BCRC 21498 / NBRC 1685 / JCM 7257 / NCYC 543 / NRRL Y-12651) (Yeast) (Saccharomyces kluyveri): PYD2, Dihydropyrimidinase (Q9P903; physiological direction left-to-right; experimental; PMID:10656811, PMID:12626710)
- Rattus norvegicus (Rat): Dpys, Dihydropyrimidinase (Q63150; physiological direction left-to-right; experimental; PMID:8307005)
- Arabidopsis thaliana (Mouse-ear cress): PYD2, Dihydropyrimidinase (Q9FMP3; physiological direction left-to-right; curator inference; PMID:19413687)
- Caenorhabditis briggsae: dhp-1, Dihydropyrimidinase 1 (Q60Q85; physiological direction left-to-right; by similarity); dhp-2, Dihydropyrimidinase 2 (Q61YQ1; physiological direction left-to-right; by similarity)
- Homo sapiens (Human): DPYS, Dihydropyrimidinase (Q14117; physiological direction left-to-right; curator inference; PMID:9718352)
- Mus musculus (Mouse): Dpys, Dihydropyrimidinase (Q9EQF5; physiological direction left-to-right; by similarity)
- Pseudomonas aeruginosa (strain ATCC 15692 / DSM 22644 / CIP 104116 / JCM 14847 / LMG 12228 / 1C / PRS 101 / PAO1): dht, D-hydantoinase/dihydropyrimidinase (Q9I676; by similarity)
- Pseudomonas putida (Arthrobacter siderocapsulatus): dht, D-hydantoinase/dihydropyrimidinase (Q59699; by similarity)

Literature: PMID:8307005, PMID:6639068, PMID:19413687, PMID:2714293, PMID:12626710, PMID:10656811
